Pathway: protoporphyrin-IX biosynthesis
Organism: Pseudomonas syringae pv. syringae (strain B728a)

Class: Porphyrin-containing compound metabolism

Sub-pathway: 5-aminolevulinate from L-glutamyl-tRNA(Glu)
Step 1 of 2: Glutamyl-tRNA reductase, gene hemA (Psyr_0948), UniProt Q4ZXW8, EC 1.2.1.70
  (S)-4-amino-5-oxopentanoate + tRNA(Glu) + NADP(+) = L-glutamyl-tRNA(Glu) + NADPH + H(+) [RHEA:12344]
  Evidence for the pathway: by sequence model
Step 2 of 2: Glutamate-1-semialdehyde 2,1-aminomutase, gene hemL (Psyr_4342), UniProt Q4ZNA0, EC 5.4.3.8
  (S)-4-amino-5-oxopentanoate = 5-aminolevulinate [RHEA:14265]
  Cofactors: pyridoxal 5'-phosphate
  Location: Cytoplasm
  Evidence for the pathway: by sequence model

Sub-pathway: coproporphyrinogen-III from 5-aminolevulinate
Step 2 of 4: Porphobilinogen deaminase, gene hemC (Psyr_0062), UniProt Q500N6, EC 2.5.1.61
  4 porphobilinogen + H2O = hydroxymethylbilane + 4 NH4(+) [RHEA:13185]
  Cofactors: dipyrromethane
  Function: Tetrapolymerization of the monopyrrole PBG into the hydroxymethylbilane pre-uroporphyrinogen in several discrete steps.
  Evidence for the pathway: by sequence model
Step 4 of 4: Uroporphyrinogen decarboxylase, gene hemE (Psyr_0414), UniProt Q4ZZD8, EC 4.1.1.37
  uroporphyrinogen III + 4 H(+) = coproporphyrinogen III + 4 CO2 [RHEA:19865]
  Location: Cytoplasm
  Function: Catalyzes the decarboxylation of four acetate groups of uroporphyrinogen-III to yield coproporphyrinogen-III.
  Evidence for the pathway: by sequence model

Sub-pathway: protoporphyrinogen-IX from coproporphyrinogen-III (O2 route)
Step 1 of 1: Oxygen-dependent coproporphyrinogen-III oxidase, gene hemF (Psyr_0024), UniProt Q500S4, EC 1.3.3.3
  coproporphyrinogen III + O2 + 2 H(+) = protoporphyrinogen IX + 2 CO2 + 2 H2O [RHEA:18257]
  Cofactors: a divalent metal cation
  Location: Cytoplasm
  Function: Involved in the heme biosynthesis. Catalyzes the aerobic oxidative decarboxylation of propionate groups of rings A and B of coproporphyrinogen-III to yield the vinyl groups in protoporphyrinogen-IX.
  Evidence for the pathway: by sequence model
